MNXR198475: GTP 7,8-8,9-dihydrolase (diphosphate-forming)

Reaction: GTP (MNXM1103553) + 4 H2O (WATER) = 2,5-diamino-6-hydroxy-4-(5-phosphoribosylamino)-pyrimidine (MNXM1103734) + 3 H(+) (MNXM1) + formate (MNXM39) + 2 phosphate (MNXM9)
Mass and charge balanced.
Compounds:
- GTP (MNXM1103553; chebi:37565), C10H12N5O14P3, charge -4, SMILES NC1=NC2=C(N=CN2[C@@H]2O[C@H](COP(=O)([O-])OP(=O)([O-])OP(=O)([O-])[O-])[C@@H](O)[C@H]2O)C(=O)N1
- H2O (WATER; mnx:WATER), H2O, charge 0, SMILES [H]O[H]
- 2,5-diamino-6-hydroxy-4-(5-phosphoribosylamino)-pyrimidine (MNXM1103734; chebi:58614), C9H14N5O8P, charge -2, SMILES NC1=NC(O)=C(N)C(N[C@@H]2O[C@H](COP(=O)([O-])[O-])[C@@H](O)[C@H]2O)=N1
- H(+) (MNXM1; mnx:PROTON), H, charge 1, SMILES [H+]
- formate (MNXM39; chebi:15740), CHO2, charge -1, SMILES [H]C(=O)[O-]
- phosphate (MNXM9; chebi:43474), HO4P, charge -2, SMILES [H]OP(=O)([O-])[O-]
EC numbers: 3.5.4.25 (GTP cyclohydrolase II)

The same reaction in each source database:
- KEGG R00425 (GTP 7,8-8,9-dihydrolase (diphosphate-forming)): GTP + 4 H2O <=> Formate + 2,5-Diamino-6-(5-phospho-D-ribosylamino)pyrimidin-4(3H)-one + 2 Orthophosphate
- MetaCyc GTP-CYCLOHYDRO-II-RXN: 4 H2O + GTP => 3 H+ + 2 phosphate + 2,5-diamino-6-(5-phospho-D-ribosylamino)pyrimidin-4(3H)-one + formate
- Rhea 23704: GTP + 4 H2O = 2,5-diamino-6-hydroxy-4-(5-phosphoribosylamino)-pyrimidine + formate + 2 phosphate + 3 H(+)
